Organism: Gibberella fujikuroi (strain CBS 195.34 / IMI 58289 / NRRL A-6831) (Bakanae and foot rot disease fungus) (Fusarium fujikuroi)

Member: Apicidin F synthase, gene apf1, UniProt S0DLP2, EC 6.3.2.-
  Function: Non-ribosomal peptide synthetase; part of the gene cluster that mediates the biosynthesis of the cyclic tetrapeptide apicidin F (APF) (PubMed:25058475). The non-ribosomal peptide synthetase apf1 incorporates four different amino acids to produce apicidin F: L-phenylalanine, D-pipecolic acid (D-pip), N-methoxy-L-tryptophan and L-2-aminooctanedioic acid (PubMed:25058475). L-Phenylalanine is the only proteinogenic amino acid directly used by apf1 (PubMed:24195442, PubMed:25058475). The 3 other apf1 substrates are non-proteinogenic and have to be modified by other enzymes of the cluster (PubMed:25058475). Lysine is converted to delta-1-pyrroline-5-carboxylate (P5C) which is reduced to L-pipecolic acid (L-pip) by apf3 (PubMed:25058475). L-pip is epimerized to D-pip, probably by apf1 activity, prior to incorporation (PubMed:25058475). L-Tryptophan is N-oxidyzed by one of the cytochrome P450 monooxygenases (apf7 or apf8), and further methylated at the hydroxy group by the O-methyltransferase apf6 to yield N-methoxy-L-tryptophan (PubMed:25058475). The synthesis of the fourth apf1 substrate is more complex (PubMed:25058475). The fatty acid synthase apf5 is involved in the synthesis of the octanoic acid backbone of L-2-aminooctanedioic acid by fixing one acetyl-CoA unit and three malonyl-CoA units (PubMed:25058475). Then one of the cytochrome P450 monooxygenases (apf7 or apf8) may oxidize this backbone to 2-oxooctanoic acid (PubMed:25058475). The aminotransferase apf4 is predicted to catalyze the exchange of the keto group with an amino group (PubMed:25058475). The next step would be the oxidation of 2-aminooctanoic acid by one of the cytochrome P450 monooxygenases (apf7 or apf8). The last step is the oxidation of 2-amino-8-hydroxyoctanoic acid to 2-aminooctanedioic acid is catalyzed by the FAD-dependent monooxygenase apf9 (PubMed:25058475).
  Evidence for the pathway: experimental (PMID:25058475)
Member: Efflux pump apf11, gene apf11, UniProt S0DPY2
  Location: Membrane; Multi-pass membrane protein
  Function: Efflux pump; part of the gene cluster that mediates the biosynthesis of the cyclic tetrapeptide apicidin F (APF) (PubMed:25058475).
  Evidence for the pathway: experimental (PMID:25058475)
Member: Cytochrome b5-like reductase apf12, gene apf12, UniProt S0DLN7, EC 1.-.-.-
  Cofactors: FAD
  Function: Cytochrome b5-like reductase; part of the gene cluster that mediates the biosynthesis of the cyclic tetrapeptide apicidin F (APF) (PubMed:25058475). The non-ribosomal peptide synthetase apf1 incorporates four different amino acids to produce apicidin F: L-phenylalanine, D-pipecolic acid (D-pip), N-methoxy-L-tryptophan and L-2-aminooctanedioic acid (PubMed:25058475). L-Phenylalanine is the only proteinogenic amino acid directly used by apf1 (PubMed:23825955, PubMed:25058475). The 3 other apf1 substrates are non-proteinogenic and have to be modified by other enzymes of the cluster (PubMed:25058475). Lysine is converted to delta-1-pyrroline-5-carboxylate (P5C) which is reduced to L-pipecolic acid (L-pip) by apf3 (PubMed:25058475). L-pip is epimerized to D-pip, probably by apf1 activity, prior to incorporation (PubMed:25058475). L-Tryptophan is N-oxidyzed by one of the cytochrome P450 monooxygenases (apf7 or apf8), and further methylated at the hydroxy group by the O-methyltransferase apf6 to yield N-methoxy-L-tryptophan (PubMed:25058475). The synthesis of the fourth apf1 substrate is more complex (PubMed:25058475). The fatty acid synthase apf5 is involved in the synthesis of the octanoic acid backbone of L-2-aminooctanedioic acid by fixing one acetyl-CoA unit and three malonyl-CoA units (PubMed:25058475). Then one of the cytochrome P450 monooxygenases (apf7 or apf8) may oxidize this backbone to 2-oxooctanoic acid (PubMed:25058475). The aminotransferase apf4 is predicted to catalyze the exchange of the keto group with an amino group (PubMed:25058475). The next step would be the oxidation of 2-aminooctanoic acid by one of the cytochrome P450 monooxygenases (apf7 or apf8). The last step is the oxidation of 2-amino-8-hydroxyoctanoic acid to 2-aminooctanedioic acid is catalyzed by the FAD-dependent monooxygenase apf9 (PubMed:25058475).
  Evidence for the pathway: experimental (PMID:25058475)
Member: Delta-1-pyrroline-5-carboxylate reductase apf3, gene apf3, UniProt S0DLN5, EC 1.5.1.-
  Function: Delta-1-pyrroline-5-carboxylate reductase; part of the gene cluster that mediates the biosynthesis of the cyclic tetrapeptide apicidin F (APF) (PubMed:25058475). The non-ribosomal peptide synthetase apf1 incorporates four different amino acids to produce apicidin F: L-phenylalanine, D-pipecolic acid (D-pip), N-methoxy-L-tryptophan and L-2-aminooctanedioic acid (PubMed:25058475). L-Phenylalanine is the only proteinogenic amino acid directly used by apf1 (PubMed:24195442, PubMed:25058475). The 3 other apf1 substrates are non-proteinogenic and have to be modified by other enzymes of the cluster (PubMed:25058475). Lysine is converted to delta-1-pyrroline-5-carboxylate (P5C) which is reduced to L-pipecolic acid (L-pip) by apf3 (PubMed:25058475). L-pip is epimerized to D-pip, probably by apf1 activity, prior to incorporation (PubMed:25058475). L-Tryptophan is N-oxidyzed by one of the cytochrome P450 monooxygenases (apf7 or apf8), and further methylated at the hydroxy group by the O-methyltransferase apf6 to yield N-methoxy-L-tryptophan (PubMed:25058475). The synthesis of the fourth apf1 substrate is more complex (PubMed:25058475). The fatty acid synthase apf5 is involved in the synthesis of the octanoic acid backbone of L-2-aminooctanedioic acid by fixing one acetyl-CoA unit and three malonyl-CoA units (PubMed:25058475). Then one of the cytochrome P450 monooxygenases (apf7 or apf8) may oxidize this backbone to 2-oxooctanoic acid (PubMed:25058475). The aminotransferase apf4 is predicted to catalyze the exchange of the keto group with an amino group (PubMed:25058475). The next step would be the oxidation of 2-aminooctanoic acid by one of the cytochrome P450 monooxygenases (apf7 or apf8). The last step is the oxidation of 2-amino-8-hydroxyoctanoic acid to 2-aminooctanedioic acid is catalyzed by the FAD-dependent monooxygenase apf9 (PubMed:25058475).
  Evidence for the pathway: experimental (PMID:25058475)
Member: Aminotransferase apf4, gene apf4, UniProt S0DS11, EC 2.6.1.-
  Cofactors: pyridoxal 5'-phosphate
  Function: Aminotransferase; part of the gene cluster that mediates the biosynthesis of the cyclic tetrapeptide apicidin F (APF) (PubMed:25058475). The non-ribosomal peptide synthetase apf1 incorporates four different amino acids to produce apicidin F: L-phenylalanine, D-pipecolic acid (D-pip), N-methoxy-L-tryptophan and L-2-aminooctanedioic acid (PubMed:25058475). L-Phenylalanine is the only proteinogenic amino acid directly used by apf1 (PubMed:24195442, PubMed:25058475). The 3 other apf1 substrates are non-proteinogenic and have to be modified by other enzymes of the cluster (PubMed:25058475). Lysine is converted to delta-1-pyrroline-5-carboxylate (P5C) which is reduced to L-pipecolic acid (L-pip) by apf3 (PubMed:25058475). L-pip is epimerized to D-pip, probably by apf1 activity, prior to incorporation (PubMed:25058475). L-Tryptophan is N-oxidyzed by one of the cytochrome P450 monooxygenases (apf7 or apf8), and further methylated at the hydroxy group by the O-methyltransferase apf6 to yield N-methoxy-L-tryptophan (PubMed:25058475). The synthesis of the fourth apf1 substrate is more complex (PubMed:25058475). The fatty acid synthase apf5 is involved in the synthesis of the octanoic acid backbone of L-2-aminooctanedioic acid by fixing one acetyl-CoA unit and three malonyl-CoA units (PubMed:25058475). Then one of the cytochrome P450 monooxygenases (apf7 or apf8) may oxidize this backbone to 2-oxooctanoic acid (PubMed:25058475). The aminotransferase apf4 is predicted to catalyze the exchange of the keto group with an amino group (PubMed:25058475). The next step would be the oxidation of 2-aminooctanoic acid by one of the cytochrome P450 monooxygenases (apf7 or apf8). The last step is the oxidation of 2-amino-8-hydroxyoctanoic acid to 2-aminooctanedioic acid is catalyzed by the FAD-dependent monooxygenase apf9 (PubMed:25058475).
  Evidence for the pathway: experimental (PMID:25058475)
Member: Fatty acid synthase apf5, gene apf5, UniProt S0DL59, EC 2.3.1.41
  a fatty acyl-[ACP] + malonyl-[ACP] + H(+) = a 3-oxoacyl-[ACP] + holo-[ACP] + CO2 [RHEA:22836] PMID:25058475
  Function: Fatty acid synthase; part of the gene cluster that mediates the biosynthesis of the cyclic tetrapeptide apicidin F (APF) (PubMed:25058475). The non-ribosomal peptide synthetase apf1 incorporates four different amino acids to produce apicidin F: L-phenylalanine, D-pipecolic acid (D-pip), N-methoxy-L-tryptophan and L-2-aminooctanedioic acid (PubMed:25058475). L-Phenylalanine is the only proteinogenic amino acid directly used by apf1 (PubMed:24195442, PubMed:25058475). The 3 other apf1 substrates are non-proteinogenic and have to be modified by other enzymes of the cluster (PubMed:25058475). Lysine is converted to delta-1-pyrroline-5-carboxylate (P5C) which is reduced to L-pipecolic acid (L-pip) by apf3 (PubMed:25058475). L-pip is epimerized to D-pip, probably by apf1 activity, prior to incorporation (PubMed:25058475). L-Tryptophan is N-oxidyzed by one of the cytochrome P450 monooxygenases (apf7 or apf8), and further methylated at the hydroxy group by the O-methyltransferase apf6 to yield N-methoxy-L-tryptophan (PubMed:25058475). The synthesis of the fourth apf1 substrate is more complex (PubMed:25058475). The fatty acid synthase apf5 is involved in the synthesis of the octanoic acid backbone of L-2-aminooctanedioic acid by fixing one acetyl-CoA unit and three malonyl-CoA units (PubMed:25058475). Then one of the cytochrome P450 monooxygenases (apf7 or apf8) may oxidize this backbone to 2-oxooctanoic acid (PubMed:25058475). The aminotransferase apf4 is predicted to catalyze the exchange of the keto group with an amino group (PubMed:25058475). The next step would be the oxidation of 2-aminooctanoic acid by one of the cytochrome P450 monooxygenases (apf7 or apf8). The last step is the oxidation of 2-amino-8-hydroxyoctanoic acid to 2-aminooctanedioic acid is catalyzed by the FAD-dependent monooxygenase apf9 (PubMed:25058475).
  Evidence for the pathway: experimental (PMID:25058475)
Member: O-methyltransferase apf6, gene apf6, UniProt S0DLP1, EC 2.1.1.-
  Function: O-methyltransferase; part of the gene cluster that mediates the biosynthesis of the cyclic tetrapeptide apicidin F (APF) (PubMed:25058475). The non-ribosomal peptide synthetase apf1 incorporates four different amino acids to produce apicidin F: L-phenylalanine, D-pipecolic acid (D-pip), N-methoxy-L-tryptophan and L-2-aminooctanedioic acid (PubMed:25058475). L-Phenylalanine is the only proteinogenic amino acid directly used by apf1 (PubMed:24195442, PubMed:25058475). The 3 other apf1 substrates are non-proteinogenic and have to be modified by other enzymes of the cluster (PubMed:25058475). Lysine is converted to delta-1-pyrroline-5-carboxylate (P5C) which is reduced to L-pipecolic acid (L-pip) by apf3 (PubMed:25058475). L-pip is epimerized to D-pip, probably by apf1 activity, prior to incorporation (PubMed:25058475). L-Tryptophan is N-oxidyzed by one of the cytochrome P450 monooxygenases (apf7 or apf8), and further methylated at the hydroxy group by the O-methyltransferase apf6 to yield N-methoxy-L-tryptophan (PubMed:25058475). The synthesis of the fourth apf1 substrate is more complex (PubMed:25058475). The fatty acid synthase apf5 is involved in the synthesis of the octanoic acid backbone of L-2-aminooctanedioic acid by fixing one acetyl-CoA unit and three malonyl-CoA units (PubMed:25058475). Then one of the cytochrome P450 monooxygenases (apf7 or apf8) may oxidize this backbone to 2-oxooctanoic acid (PubMed:25058475). The aminotransferase apf4 is predicted to catalyze the exchange of the keto group with an amino group (PubMed:25058475). The next step would be the oxidation of 2-aminooctanoic acid by one of the cytochrome P450 monooxygenases (apf7 or apf8). The last step is the oxidation of 2-amino-8-hydroxyoctanoic acid to 2-aminooctanedioic acid is catalyzed by the FAD-dependent monooxygenase apf9 (PubMed:25058475).
  Evidence for the pathway: experimental (PMID:25058475)
Member: Cytochrome P450 monooxygenase apf7, gene apf7, UniProt S0DPM1, EC 1.-.-.-
  Cofactors: heme
  Location: Membrane; Single-pass membrane protein
  Function: Cytochrome P450 monooxygenase; part of the gene cluster that mediates the biosynthesis of the cyclic tetrapeptide apicidin F (APF) (PubMed:25058475). The non-ribosomal peptide synthetase apf1 incorporates four different amino acids to produce apicidin F: L-phenylalanine, D-pipecolic acid (D-pip), N-methoxy-L-tryptophan and L-2-aminooctanedioic acid (PubMed:25058475). L-Phenylalanine is the only proteinogenic amino acid directly used by apf1 (PubMed:24195442, PubMed:25058475). The 3 other apf1 substrates are non-proteinogenic and have to be modified by other enzymes of the cluster (PubMed:25058475). Lysine is converted to delta-1-pyrroline-5-carboxylate (P5C) which is reduced to L-pipecolic acid (L-pip) by apf3 (PubMed:25058475). L-pip is epimerized to D-pip, probably by apf1 activity, prior to incorporation (PubMed:25058475). L-Tryptophan is N-oxidyzed by one of the cytochrome P450 monooxygenases (apf7 or apf8), and further methylated at the hydroxy group by the O-methyltransferase apf6 to yield N-methoxy-L-tryptophan (PubMed:25058475). The synthesis of the fourth apf1 substrate is more complex (PubMed:25058475). The fatty acid synthase apf5 is involved in the synthesis of the octanoic acid backbone of L-2-aminooctanedioic acid by fixing one acetyl-CoA unit and three malonyl-CoA units (PubMed:25058475). Then one of the cytochrome P450 monooxygenases (apf7 or apf8) may oxidize this backbone to 2-oxooctanoic acid (PubMed:25058475). The aminotransferase apf4 is predicted to catalyze the exchange of the keto group with an amino group (PubMed:25058475). The next step would be the oxidation of 2-aminooctanoic acid by one of the cytochrome P450 monooxygenases (apf7 or apf8). The last step is the oxidation of 2-amino-8-hydroxyoctanoic acid to 2-aminooctanedioic acid is catalyzed by the FAD-dependent monooxygenase apf9 (PubMed:25058475).
  Evidence for the pathway: experimental (PMID:25058475)
Member: Cytochrome P450 monooxygenase apf8, gene apf8, UniProt S0DS17, EC 1.-.-.-
  Cofactors: heme
  Function: Cytochrome P450 monooxygenase; part of the gene cluster that mediates the biosynthesis of the cyclic tetrapeptide apicidin F (APF) (PubMed:25058475). The non-ribosomal peptide synthetase apf1 incorporates four different amino acids to produce apicidin F: L-phenylalanine, D-pipecolic acid (D-pip), N-methoxy-L-tryptophan and L-2-aminooctanedioic acid (PubMed:25058475). L-Phenylalanine is the only proteinogenic amino acid directly used by apf1 (PubMed:24195442, PubMed:25058475). The 3 other apf1 substrates are non-proteinogenic and have to be modified by other enzymes of the cluster (PubMed:25058475). Lysine is converted to delta-1-pyrroline-5-carboxylate (P5C) which is reduced to L-pipecolic acid (L-pip) by apf3 (PubMed:25058475). L-pip is epimerized to D-pip, probably by apf1 activity, prior to incorporation (PubMed:25058475). L-Tryptophan is N-oxidyzed by one of the cytochrome P450 monooxygenases (apf7 or apf8), and further methylated at the hydroxy group by the O-methyltransferase apf6 to yield N-methoxy-L-tryptophan (PubMed:25058475). The synthesis of the fourth apf1 substrate is more complex (PubMed:25058475). The fatty acid synthase apf5 is involved in the synthesis of the octanoic acid backbone of L-2-aminooctanedioic acid by fixing one acetyl-CoA unit and three malonyl-CoA units (PubMed:25058475). Then one of the cytochrome P450 monooxygenases (apf7 or apf8) may oxidize this backbone to 2-oxooctanoic acid (PubMed:25058475). The aminotransferase apf4 is predicted to catalyze the exchange of the keto group with an amino group (PubMed:25058475). The next step would be the oxidation of 2-aminooctanoic acid by one of the cytochrome P450 monooxygenases (apf7 or apf8). The last step is the oxidation of 2-amino-8-hydroxyoctanoic acid to 2-aminooctanedioic acid is catalyzed by the FAD-dependent monooxygenase apf9 (PubMed:25058475).
  Evidence for the pathway: experimental (PMID:25058475)
Member: FAD-linked oxidoreductase apf9, gene apf9, UniProt S0DL65, EC 1.-.-.-
  Cofactors: FAD
  Function: FAD-linked oxidoreductase; part of the gene cluster that mediates the biosynthesis of the cyclic tetrapeptide apicidin F (APF) (PubMed:25058475). The non-ribosomal peptide synthetase apf1 incorporates four different amino acids to produce apicidin F: L-phenylalanine, D-pipecolic acid (D-pip), N-methoxy-L-tryptophan and L-2-aminooctanedioic acid (PubMed:25058475). L-Phenylalanine is the only proteinogenic amino acid directly used by apf1 (PubMed:24195442, PubMed:25058475). The 3 other apf1 substrates are non-proteinogenic and have to be modified by other enzymes of the cluster (PubMed:25058475). Lysine is converted to delta-1-pyrroline-5-carboxylate (P5C) which is reduced to L-pipecolic acid (L-pip) by apf3 (PubMed:25058475). L-pip is epimerized to D-pip, probably by apf1 activity, prior to incorporation (PubMed:25058475). L-Tryptophan is N-oxidyzed by one of the cytochrome P450 monooxygenases (apf7 or apf8), and further methylated at the hydroxy group by the O-methyltransferase apf6 to yield N-methoxy-L-tryptophan (PubMed:25058475). The synthesis of the fourth apf1 substrate is more complex (PubMed:25058475). The fatty acid synthase apf5 is involved in the synthesis of the octanoic acid backbone of L-2-aminooctanedioic acid by fixing one acetyl-CoA unit and three malonyl-CoA units (PubMed:25058475). Then one of the cytochrome P450 monooxygenases (apf7 or apf8) may oxidize this backbone to 2-oxooctanoic acid (PubMed:25058475). The aminotransferase apf4 is predicted to catalyze the exchange of the keto group with an amino group (PubMed:25058475). The next step would be the oxidation of 2-aminooctanoic acid by one of the cytochrome P450 monooxygenases (apf7 or apf8). The last step is the oxidation of 2-amino-8-hydroxyoctanoic acid to 2-aminooctanedioic acid is catalyzed by the FAD-dependent monooxygenase apf9 (PubMed:25058475).
  Evidence for the pathway: experimental (PMID:25058475)
Member: Bikaverin polyketide synthase bik1, gene bik1, UniProt S0DZM7, EC 2.3.1.-
  Function: Polyketide synthase; part of the gene cluster that mediates the biosynthesis of bikaverin, a red pigment also considered as a mycotoxin (PubMed:12409099, PubMed:17696354, PubMed:19400779). The first stage is catalyzed by the polyketide synthase bik1, which catalyzes the formation of the intermediate SMA76a also knowm as pre-bikaverin (PubMed:12409099, PubMed:17696354, PubMed:19400779). FAD-dependent monooxygenase bik2 might then be responsible for the oxidation of pre-bikaverin to oxo-pre-bikaverin which is in turn methylated by the O-methyltransferase bik3 to me-oxo-pre-bikaverin (PubMed:26382642). A further cycle of oxydation and methylation by bik2 and bik3 leads to the final product of bikaverin, via a nor-bikaverin intermediate (PubMed:19400779, PubMed:26382642).
  Evidence for the pathway: experimental (PMID:12409099, PMID:17696354, PMID:19400779, PMID:26382642)
Member: FAD-dependent monooxygenase bik2, gene bik2, UniProt S0E2X6, EC 1.-.-.-
  Cofactors: FAD
  Location: Membrane; Single-pass membrane protein
  Function: FAD-dependent monooxygenase; part of the gene cluster that mediates the biosynthesis of bikaverin, a red pigment also considered as a mycotoxin (PubMed:19400779). The first stage is catalyzed by the polyketide synthase bik1, which catalyzes the formation of the intermediate SMA76a also knowm as pre-bikaverin (PubMed:19400779). FAD-dependent monooxygenase bik2 might then be responsible for the oxidation of pre-bikaverin to oxo-pre-bikaverin which is in turn methylated by the O-methyltransferase bik3 to me-oxo-pre-bikaverin (PubMed:26382642). A further cycle of oxydation and methylation by bik2 and bik3 leads to the final product of bikaverin, via a nor-bikaverin intermediate (PubMed:19400779, PubMed:26382642).
  Evidence for the pathway: experimental (PMID:19400779, PMID:26382642)
Member: O-methyltransferase bik3, gene bik3, UniProt S0E608, EC 2.1.1.-
  Function: O-methyltransferase; part of the gene cluster that mediates the biosynthesis of bikaverin, a red pigment also considered as a mycotoxin (PubMed:19400779). The first stage is catalyzed by the polyketide synthase bik1, which catalyzes the formation of the intermediate SMA76a also knowm as pre-bikaverin (PubMed:19400779). FAD-dependent monooxygenase bik2 might then be responsible for the oxidation of pre-bikaverin to oxo-pre-bikaverin which is in turn methylated by the O-methyltransferase bik3 to me-oxo-pre-bikaverin (PubMed:26382642). A further cycle of oxydation and methylation by bik2 and bik3 leads to the final product of bikaverin, via a nor-bikaverin intermediate (PubMed:19400779, PubMed:26382642).
  Evidence for the pathway: experimental (PMID:19400779, PMID:26382642)

Pathway: Secondary metabolite biosynthesis in Gibberella fujikuroi (strain CBS 195.34 / IMI 58289 / NRRL A-6831) (Bakanae and foot rot disease fungus) (Fusarium fujikuroi).
